MNXR121347: ABC-type teichoic-acid transporter

Reaction: (2-Glc-Rib-ol)n-Rib-ol-P-Gro-P-ManNAc-GlcNAc-PP-undecaprenol [side 1] + H(+) [side 2] + ADP [side 2] + phosphate [side 2] = (2-Glc-Rib-ol)n-Rib-ol-P-Gro-P-ManNAc-GlcNAc-PP-undecaprenol [side 2] + ATP [side 2] + H2O [side 2]
Mass and charge balanced. Transport between compartments.
Compounds:
- (2-Glc-Rib-ol)n-Rib-ol-P-Gro-P-ManNAc-GlcNAc-PP-undecaprenol (MNXM163615; metacycM:CPD-19309), C85H141N2O33P4*, charge -4, SMILES [*]C[C@H](O)[C@H](O)[C@@H](COP(=O)([O-])OC[C@@H](O)COP(=O)([O-])O[C@H]1[C@H](O)[C@H](NC(C)=O)[C@H](OC2[C@@H](CO)O[C@H](OP(=O)([O-])OP(=O)([O-])OC/C=C(/C)CC/C=C(/C)CC/C=C(/C)CC/C=C(/C)CC/C=C(/C)CC/C=C(/C)CC/C=C(/C)CC/C=C(/C)CC/C=C(\C)CC/C=C(\C)CCC=C(C)C)[C@H](NC(C)=O)[C@H]2O)O[C@@H]1CO)O[C@@H]1O[C@H](CO)[C@@H](O)[C@H](O)[C@H]1O
- H(+) (MNXM1; mnx:PROTON), H, charge 1, SMILES [H+]
- ADP (MNXM40333; chebi:456216), C10H12N5O10P2, charge -3, SMILES NC1=NC=NC2=C1N=CN2[C@@H]1O[C@H](COP(=O)([O-])OP(=O)([O-])[O-])[C@@H](O)[C@H]1O
- phosphate (MNXM9; chebi:43474), HO4P, charge -2, SMILES [H]OP(=O)([O-])[O-]
- ATP (MNXM3; chebi:30616), C10H12N5O13P3, charge -4, SMILES NC1=NC=NC2=C1N=CN2[C@@H]1O[C@H](COP(=O)([O-])OP(=O)([O-])OP(=O)([O-])[O-])[C@@H](O)[C@H]1O
- H2O (WATER; mnx:WATER), H2O, charge 0, SMILES [H]O[H]
EC numbers: 7.5.2.4 (ABC-type teichoic-acid transporter)

The same reaction in each source database:
- MetaCyc RXN-18029: (2-Glc-Rib-ol)n-Rib-ol-P-Gro-P-ManNAc-GlcNAc-PP-undecaprenol [inside] + ATP [inside] + H2O [inside] => (2-Glc-Rib-ol)n-Rib-ol-P-Gro-P-ManNAc-GlcNAc-PP-undecaprenol [outside] + ADP [inside] + phosphate [inside] + H+ [inside]
- ModelSEED rxn43450: H2O [inside] + ATP [inside] + CPD-19309 [inside] = ADP [inside] + Phosphate [inside] + H+ [inside] + CPD-19309 [outside]
